ADP signalling through P2Y purinoceptor 12

Organism: Homo sapiens
Source: Reactome R-HSA-392170; GO: platelet activation (GO:0030168)

Co-activation of P2Y1 and P2Y12 is necessary for complete platelet activation. P2Y1 is coupled to Gq and helps trigger the release of calcium from internal stores, leading to weak and reversible platelet aggregation. P2Y12 is Gi coupled, inhibiting adenylate cyclase, leading to decreased cAMP, a consequent decrease in cAMP-dependent protein kinase activity which increases cytoplasmic [Ca2+], necessary for activation (Woulfe et al. 2001).
In activated platelets, P2Y12 signaling is required for the amplification of aggregation induced by all platelet agonists including collagen, thrombin, thromboxane, adrenaline and serotonin. P2Y12 activation causes potentiation of thromboxane generation, secretion leading to irreversible platelet aggregation and thrombus stabilization.
References, PMID: 11413156, 16466948, 11196645

Part of: Signal amplification

Steps in order:

(1) P2RY12 binds ADP
ADP [extracellular region] + P2Y purinoceptor 12 (P2RY12) [plasma membrane] -> P2RY12:ADP [plasma membrane]
Inhibitors (-): P2RY12:P2RY12 antagonists [plasma membrane]
P2RY12 (Bodor et al. 2003) is found on the surface of blood platelet cells and is an important regulator in blood clotting. It is one of two ADP receptors expressed in platelets, the other is P2RY1. Activation leads to irreversible platelet aggregation. Defects in this receptor are associated with bleeding disorders. Its preferred ligand is ADP. The platelet anticoagulant drug clopidogrel binds to this receptor (Hollopeter G et al. 2001).
Where:
  P2RY12:ADP = complex of ADP, P2Y purinoceptor 12 (P2RY12)
  P2RY12:P2RY12 antagonists = complex of P2Y purinoceptor 12 (P2RY12), P2RY12 antagonists
  P2RY12 antagonists = any of clopidogrel, R-138727, ticagrelor, ticlopidine, cangrelor
  clopidogrel = clopidogrel (active metabolite) [Guide to Pharmacology:1772]
  R-138727 = R-138727 [Guide to Pharmacology:1771]
  ticagrelor = ticagrelor [Guide to Pharmacology:1765]
  ticlopidine = ticlopidine [Guide to Pharmacology:7307]
  cangrelor = cangrelor [Guide to Pharmacology:1776]
References, PMID: 14573771, 12560222, 11196645
Leads to: step 2
Leads on, in another pathway, to: Liganded Gi-activating GPCRs bind inactive heterotrimeric G-protein Gi (in G alpha (i) signalling events)

(2) Activated P2Y purinoceptor 12 binds G-protein Gi
P2RY12:ADP + Heterotrimeric G-protein Gi (inactive) -> ADP:P2RY12:G-protein Gi (inactive)
Compartment: plasma membrane
The activated receptor binds the inactive, GDP-bound form of the heterotrimeric G-protein Gi.
Where:
  Heterotrimeric G-protein Gi (inactive) = complex of G-protein alpha (i):GDP, G-protein beta-gamma complex
  G-protein alpha (i):GDP = complex of GDP, G alpha (i)
  G alpha (i) = any of GNAI3, GNAI1, GNAI2, GNAT3
  G-protein beta-gamma complex = complex of G-protein gamma subunit, GNB
  G-protein gamma subunit = any of GNG2, GNG3, GNG4, GNG5, GNG7, GNG8, GNGT2, GNG10, GNG11, GNG12, GNG13, GNGT1
  GNB = any of GNB1, GNB2, GNB3, GNB4, GNB5
  ADP:P2RY12:G-protein Gi (inactive) = complex of P2RY12:ADP, Heterotrimeric G-protein Gi (inactive)
References, PMID: 11196645
Leads to: step 3

(3) Gi activation by P2Y purinoceptor 12
GTP [cytosol] + ADP:P2RY12:G-protein Gi (inactive) [plasma membrane] -> GDP [cytosol] + ADP:P2RY12:G-protein Gi (active) [plasma membrane]
Catalyst: ADP:P2RY12:G-protein Gi (inactive) [plasma membrane], guanyl-nucleotide exchange factor activity (active unit: P2Y purinoceptor 12 (P2RY12))
The G-protein alpha subunit exchanges GDP for GTP
Where:
  ADP:P2RY12:G-protein Gi (active) = complex of Heterotrimeric G-protein Gi (active), P2RY12:ADP
  Heterotrimeric G-protein Gi (active) = complex of G alpha (i): GTP, G-protein beta-gamma complex
  G alpha (i): GTP = complex of GTP, G alpha (i)
References, PMID: 8554519, 11196645
Leads to: step 4

(4) Dissociation of the P2Y purinoceptor 12:Gi complex
ADP:P2RY12:G-protein Gi (active) [plasma membrane] -> G alpha (i): GTP [plasma membrane] + ADP [extracellular region] + G-protein beta-gamma complex [plasma membrane] + P2Y purinoceptor 12 (P2RY12) [plasma membrane]
The classical view of G-protein signalling is that the G-protein alpha subunit dissociates from the beta:gamma dimer. Activated G alpha (s) and the beta:gamma dimer then participate in separate signaling cascades. Although G protein dissociation has been contested (e.g. Bassi et al. 1996), recent in vivo experiments have demonstrated that dissociation does occur, though possibly not to completion (Lambert 2008).
References, PMID: 8736705, 18577758
Leads on, in another pathway, to: PAK1:ARHGEF6 complex binds G-protein beta-gamma complex (in G beta:gamma signalling through CDC42); G beta-gamma complex and PIP3 recruit BTK to membrane (in G beta:gamma signalling through BTK); G alpha (i) auto-inactivates by hydrolysing GTP to GDP (in G alpha (i) signalling events); Gbeta:gamma activation of PLC beta (in G beta:gamma signalling through PLC beta); G alpha (i) inhibits adenylate cyclase (in Adenylate cyclase inhibitory pathway); Gbeta:gamma recruits PI3K gamma (in G beta:gamma signalling through PI3Kgamma)

Genes (22): GNAI1, GNAI2, GNAI3, GNAT3, GNB1, GNB2, GNB3, GNB4, GNB5, GNG10, GNG11, GNG12, GNG13, GNG2, GNG3, GNG4, GNG5, GNG7, GNG8, GNGT1, GNGT2, P2RY12